Organism: Lactobacillus helveticus DPC 4571
Source: RegPrecise 3
Regulator type: Transcription factor
Regulation mode: activator
Size: 2 genes in 1 operons
Method: comparative genomics reconstruction; positions are relative to the first gene's start codon

Regulated operons:
- malL-nplT. Site: TTTTGATACCGGTAACATCC at -63 (score 5.6). Genes: malL (lhv_2002): Oligo-1,6-glucosidase (EC 3.2.1.10); nplT (lhv_2001): Neopullulanase (EC 3.2.1.135).

Regulon: MdxR regulon
Biological process: Maltose utilization; Maltodextrin utilization
Effector: Maltose
Regulator family: LacI
Regulog: MdxR - Lactobacillaceae
